CAMKK2 (calcium/calmodulin-dependent protein kinase kinase 2, beta)
Signalling relations curated in SPIKE. Organism: Homo sapiens.

- Upstream: DAPK1 inhibits (-) CAMKK2 by phosphorylation [Schumacher 2004, PMID 15209507]
- Upstream: Ca/CaM activates (+) CAMKK2 by physical interaction [Hsu 2001, PMID 11395482]
- Downstream: CAMKK2 activates (+) AMPK by phosphorylation, acting on PRKAG1 [Hyer-Hansen 2007, PMID 17244528] [Woods 2005, PMID 16054096]
- Interacts with: CEP63 (Y2H) [PMID 17145710]